Automatic matches of the figure's words to Homo sapiens gene names (unchecked): IL2, RASGRP1, PDK1, JAK1, JAK3, SHC1, GRB2, GAB2, EIF4E, EIF4B, STAT5A, STAT5B, FOXP3, SOCS1, PRDM1, ELK1
Automatic matches of the figure's words to Mus musculus gene names (unchecked): ci, Il2rg, Il2, Il2rb, Rasgrp1, Pdk1, Jak1, Jak3, ras, Shc1, Grb2, Gab2, Fos, Eif4e, Eif4b, Stat5a, Stat5b, Foxp3, Fasl, Bc1, Socs1, Prdm1, Elk1

Caption: IL-2R signaling and modulation of T cell activity. IL-2R is composed of up to three subunits: α (IL2RA), β (IL2RB), and γ (IL2RG). The intermediate-affinity IL-2R is composed of the IL2RB and IL2RG subunits. The high-affinity receptor consists either of the cis gathering of the three subunits, for instance, on a T cell, or of the cis assembly of IL2RB and IL2RG complemented in trans with IL2RA located at the surface of a DC. IL2RB and IL2RG are respectively bound to the JAK1 and JAK3 and responsible for transducing intracellular signaling. Upon ligation of IL-2, JAK3 phosphorylates JAK1, which in turn recruits to IL2RB the spleen-associated tyrosine kinase (SYK) and phosphorylates it. JAK1 also phosphorylates IL2RB, leading to the recruitment of the STAT5A or its paralog STAT5B. STAT5A/B is further phosphorylated by JAK3, but JAK1 could also be involved. Phosphorylated STAT5A/B is then released from IL-2R and dimerizes in the cytosol. The dimer can finally translocate to the nucleus and regulates genes encoding immune-related factors such as IL2RA itself, or again FOXP3, Fas-ligand (FASL), positive regulatory domain zinc finger protein 1 (PRDM1), or suppressor of cytokine signaling 1 or 2 (SOCS1/2). The phosphorylation of IL2RB also creates binding sites for the SHC-transforming protein 1 (SHC1), which is phosphorylated probably by JAK1 or Lck (still unclear). SHC1 then recruits the Src homology 2 domain containing inositol polyphosphate 5-phosphatase 1 (SHIP1). The SHC1/SHIP1 complex is stabilized through interaction with GRB2, itself associated with GRB2-associated binder 2 (GAB2). SHC1 promotes the phosphorylation of GAB2, but the kinase involved is not clear. Phosphorylated GAB2 can further recruit PI3Ks to the membrane, leading to the activation of the PI3K/PKB (best known as AKT)/mTOR pathway. JAK1 may also recruit PI3K. In the meantime, SHC1 recruits the complex GRB2/SOS. SOS interacts with, and activates, RasGRP1, resulting in the activation of the Ras/Raf pathway and the regulation of genes involved in T cell response. Sources: Reactome; KEGG pathway ().
Paper: Effects of interleukin-2 in immunostimulation and immunosuppression. Jonathan G. Pol, et al. J Exp Med. 2020 Jan 6;217(1):e20191247. PMC7037245, F2
Pathway figure: IL-2R signaling and modulation of T cell activity
